Relations of Homo sapiens SLC6A2 in Comparative Toxicogenomics Database, through Pathway Commons
Gene-to-gene relations here were derived automatically, often by joining two papers through a shared chemical. They need not mean that one gene acts on the other.

SLC6A2 catalyses a step that follows the step catalysed by NPPB [PMID 11458707, 16333235, 20339970, 30776375]; VDR [PMID 11458707, 27450565, 30776375].
SLC6A2 catalyses a step that precedes the step catalysed by CGA [PMID 17234900, 23071612]; CGB3 [PMID 17234900, 19541795]; CGB5 [PMID 17234900, 19541795]; CGB8 [PMID 17234900, 19541795]; LHB [PMID 17234900, 23071612].
SLC6A2 changes the state of ARRB2 [PMID 17234900, 25191754]; BID [PMID 24841869, 29908239]; CARM1 [PMID 17234900, 20360387]; CASP1 [PMID 24841869, 29908239, 32968928]; CASP12 [PMID 24841869, 29908239]; CASP3 [PMID 18037221, 19466539, 20600802, 22278385, 23201480, 23997112 and 22 more]; DISC1 [PMID 16293762, 17234900]; ESR1 [PMID 17234900, 20360387]; GADD45A [PMID 24841869, 25469469, 29908239]; GLP1R [PMID 17234900, 25191754]; GRK2 [PMID 17234900, 25191754]; HRH2 [PMID 17234900]; IL1B [PMID 24841869, 26881113, 28484287, 29611404, 29908239, 32968928 and 5 more]; IL6 [PMID 24841869, 29908239, 34481870, 34773593, 35481549, 36515797]; INHBA [PMID 17234900, 20074812]; JUN [PMID 24841869, 25469469, 29908239]; MAP3K1 [PMID 10737593, 24841869, 29908239]; MAPT [PMID 24841869, 25402454, 29908239]; MT-ND1 [PMID 9452319, 24841869, 29908239]; PARP1 [PMID 20946892, 24806433, 24841869, 24875324, 25232110, 26102036 and 3 more]; PDE4B [PMID 16293762, 17234900]; PRL [PMID 17234900, 20074812]; PTK2 [PMID 11181820, 12111836, 12523938, 12826277, 15033169, 15948157 and 37 more]; RAF1 [PMID 10737593, 24841869, 29908239]; RAP1B [PMID 17234900, 21693435].
SLC6A2 changes the state of SLC6A3 [PMID 17250655, 24841869, 29908239, 30776375]; SLC6A4 [PMID 29908239, 30776375]; SNCA [PMID 19287320, 23754278, 24841869, 29908239]; SQSTM1 [PMID 24841869, 26409479, 29908239]; TFF1 [PMID 17234900, 20360387]; TNF [PMID 18700057, 24841869, 26881113, 28484287, 29611404, 29908239 and 6 more].
SLC6A2 controls production of 3',5'-cyclic AMP [PMID 17234900].
SLC6A2 has its expression controlled by PPARA [PMID 19710929].
SLC6A2 has its state changed by CYP1A2 [PMID 11082428, 15294457]; CYP2B6 [PMID 11082428, 15294457]; CYP2D6 [PMID 11082428, 15294457]; CYP3A4 [PMID 11082428, 15294457]; NPPB [PMID 11082428, 16333235, 20339970]; SLC6A3 [PMID 29908239, 30776375]; SLC6A4 [PMID 29908239, 30776375]; VDR [PMID 11082428, 27450565].
SLC6A2 is affected by (R)-noradrenaline [PMID 11082428]; (S)-amphetamine [PMID 30776375]; 2,5-dimethoxy-4-bromophenethylamine [PMID 28506818]; 3,4-methylenedioxymethamphetamine [PMID 28506818, 29908239, 30776375]; CGP 52608 [PMID 28238834]; N-methyl-4-phenylpyridinium [PMID 12710931]; Resveratrol [PMID 23557933]; Selenium [PMID 19244175]; Vitamin E [PMID 19244175]; aflatoxin B1 [PMID 30157460]; amphetamine [PMID 11082428, 28506818]; antimycin A [PMID 33512557]; belinostat [PMID 27188386]; benzo[a]pyrene [PMID 27901495]; bisphenol A [PMID 31601247]; carmustine [PMID 15980968]; cocaine [PMID 11082428, 15763139, 19728366, 25724654, 28506818]; copper(II) sulfate [PMID 19549813]; desipramine [PMID 17234900]; fluoxetine [PMID 28506818]; fonofos [PMID 22847954]; fulvestrant [PMID 31601247]; hydralazine [PMID 17183730]; lead(0) [PMID 19921347]; monensin A [PMID 29908239].
SLC6A2 is affected by nickel atom [PMID 18812211, 24768652, 25583101]; nisoxetine; parathion [PMID 22847954]; perfluorononanoic acid [PMID 35266797]; pirinixic acid [PMID 19710929]; sodium arsenite [PMID 29361514, 34032870]; terbufos [PMID 22847954]; triclosan [PMID 30510588]; valproic acid [PMID 17183730]; zidovudine [PMID 24292225]; zinc sulfate [PMID 16330358].
SLC6A2 is in a complex with RORA.